Organism: Homo sapiens
Source: miRTarBase
Content: experimentally tested microRNA to target interactions; genes are those of the organism named

Weak evidence from HITS-CLIP, PMID 19536157 (5):
- TFCP2L1 (transcription factor CP2 like 1)
- CBY3 (chibby family member 3)
- LRRC20 (leucine rich repeat containing 20)
- ARL6IP4 (ARF like GTPase 6 interacting protein 4)
- MAPKAPK5 (MAPK activated protein kinase 5)

Weak evidence from HITS-CLIP, PMID 23313552 (3):
GATAD1, RPL14, USP8

Weak evidence from HITS-CLIP, PMID 23824327 (14):
- ARHGAP35 (Rho GTPase activating protein 35)
- CLCN3 (Cl-/H+ antiporter 3)
- DENR (density regulated re-initiation and release factor)
- FBXO31 (F-box protein 31)
- FBXO9 (F-box protein 9)
- INAVA (innate immunity activator)
- POU2F2 (POU class 2 homeobox 2)
- SLC25A36 (solute carrier family 25 member 36)
- TCF7L2 (transcription factor 7 like 2)
- TRPM6 (transient receptor potential cation channel subfamily M member 6)
- XRCC3 (X-ray repair cross complementing 3)
- ZFYVE9 (zinc finger FYVE-type containing 9)
- ZMYM1 (zinc finger MYM-type containing 1)
- ZNF446 (zinc finger protein 446)

Weak evidence from PAR-CLIP, PMID 20371350 (19):
- GOLGA7B (golgin A7 family member B)
- RHOA (ras homolog family member A)
- SURF4 (surfeit 4)
- SUV39H2 (SUV39H2 histone lysine methyltransferase)
- INO80D (INO80 complex subunit D)
- PTPN14 (protein tyrosine phosphatase non-receptor type 14)
- ADIPOR2 (adiponectin receptor 2)
- FHIP1A (FHF complex subunit HOOK interacting protein 1A)
- CDV3 (CDV3 homolog)
- RIPK4 (receptor interacting serine/threonine kinase 4)
- SLFN11 (schlafen family member 11)
- ARL5B (ARF like GTPase 5B)
- ZMYND11 (zinc finger MYND-type containing 11)
- ZNF791 (zinc finger protein 791)
- POLE3 (DNA polymerase epsilon 3, accessory subunit)
- EFHD2 (EF-hand domain family member D2)
- AKT2 (AKT serine/threonine kinase 2)
- AK4 (adenylate kinase 4)
- LIMA1 (LIM domain and actin binding 1)

Weak evidence from PAR-CLIP, PMID 21572407 (3):
- APIP (APAF1 interacting protein)
- CDON (cell adhesion associated, oncogene regulated)
- LAMC1 (laminin subunit gamma 1)

Weak evidence from PAR-CLIP, PMID 22012620 (9):
ZNF148, PPP6R1, P2RY1, TNFRSF10D, CADM1, TAF1D, PLEKHA8, LINC00598, ADARB2

Weak evidence from PAR-CLIP, PMID 22100165 (12):
NDUFV3 THSD4 CEP170 OCRL KCNN3 ZNF91 SERINC5 LIMD1 NOC3L ELL2 ROCK1 DCTN5

Weak evidence from PAR-CLIP, PMID 22291592 (2):
- POFUT1 (protein O-fucosyltransferase 1)
- DDX39A (DExD-box helicase 39A)

Weak evidence from PAR-CLIP, PMID 23446348 (4):
- PPWD1 (peptidylprolyl isomerase domain and WD repeat containing 1)
- CEP19 (centrosomal protein 19)
- CAMSAP2 (calmodulin regulated spectrin associated protein family member 2)
- CERS2 (ceramide synthase 2)

Weak evidence from PAR-CLIP, PMID 23592263 (20):
- BANK1 (B cell scaffold protein with ankyrin repeats 1)
- COASY (Coenzyme A synthase)
- CRY2 (cryptochrome circadian regulator 2)
- CTC1 (CST telomere replication complex component 1)
- CYP1B1 (cytochrome P450 family 1 subfamily B member 1)
- EFNA1 (ephrin A1)
- GBA2 (glucosylceramidase beta 2)
- GXYLT1 (glucoside xylosyltransferase 1)
- LASP1 (LIM and SH3 protein 1)
- MZT1 (mitotic spindle organizing protein 1)
- PEBP1 (phosphatidylethanolamine binding protein 1)
- PSMA7 (proteasome 20S subunit alpha 7)
- PTPRF (protein tyrosine phosphatase receptor type F)
- RUBCN (rubicon autophagy regulator)
- SLC30A7 (solute carrier family 30 member 7)
- TAF13 (TATA-box binding protein associated factor 13)
- TAOK1 (TAO kinase 1)
- TRIP4 (thyroid hormone receptor interactor 4)
- UCK2 (uridine-cytidine kinase 2)
- WAC (WW domain containing adaptor with coiled-coil)

Weak evidence from PAR-CLIP, PMID 23708386 (1):
EZHIP

Weak evidence from PAR-CLIP, PMID 24398324 (3):
CDC42SE1, SDR42E1, LITAF

Weak evidence from PAR-CLIP, PMID 26701625 (7):
CSK CTXN1 DLG5 JAKMIP3 RGP1 STK4 ZFAND3

Weak evidence from PAR-CLIP, PMID 27292025 (2):
- RBFOX2 (RNA binding fox-1 homolog 2)
- RETSAT (retinol saturase)

microRNA: hsa-miR-6768-3p
